Ligand: CGP12177
Type: synthetic organic

Targets:
1. β1-adrenoceptor [ADRB1] (agonist, partial agonist; pEC50 7.4-9.1; human; PMID 15716385, 12761341, 24608857, 24250787, 41485077, 18687809, 41289653, 31624135)
2. β1-adrenoceptor [ADRB1] (agonist, partial agonist; pKi 8.3-9.4; human; PMID 15060759, 10079020, 15655528, 9131260, 14730417, 20590599, 27588207, 24250787, 40887869, 41485077, 41289653, 32832874)
3. β1-adrenoceptor [ADRB1] (antagonist, partial agonist; pA2 9.1-10.0; human; PMID 12761341, 24608857, 24250787, 18687809, 41289653)
4. β1-adrenoceptor [ADRB1] (antagonist, partial agonist; pKi 9.3-9.4; human; PMID 15060759, 10079020, 15655528, 9131260, 14730417, 20590599, 27588207, 24250787, 40887869, 41485077, 41289653, 32832874)
5. β2-adrenoceptor [ADRB2] (agonist, partial agonist; pEC50 8.3-9.7; human; PMID 12237261, 24608857, 41485077, 41289653, 31624135, 15044629)
6. β2-adrenoceptor [ADRB2] (agonist, partial agonist; pKi 8.4-9.8; human; PMID 15655528, 9131260, 14730417, 40887869, 41485077, 41289653, 31624135, 23131596)
7. β2-adrenoceptor [ADRB2] (antagonist, partial agonist; pKi 8.4-9.8; human; PMID 15655528, 9131260, 12237261, 40887869, 41485077, 41289653)
8. β2-adrenoceptor [ADRB2] (antagonist, partial agonist; pA2 8.9-10.0; human; PMID 12237261, 24608857)
9. β3-adrenoceptor [Adrb3] (agonist, partial agonist; pEC50 7.4; mouse; PMID 8719421, 7921620)
10. β3-adrenoceptor [ADRB3] (agonist, partial agonist, selective; pKi 7.0-7.1; human; PMID 15655528, 9131260, 8719421, 7921620, 14730417, 7557816)
11. β3-adrenoceptor [Adrb3] (agonist, partial agonist; pKi 6.8; mouse; PMID 8719421, 7921620)
12. β3-adrenoceptor [ADRB3] (agonist, partial agonist; pEC50 6.6-7.0; human; PMID 8719421, 7921620, 20590599, 16129733)
13. β3-adrenoceptor [ADRB3] (antagonist, partial agonist; pKi 7.0-7.3; human; PMID 10079020, 15655528, 9131260, 8719421, 7921620, 14730417, 7557816)
14. β3-adrenoceptor [Adrb3] (antagonist, partial agonist; pKi 6.8; mouse; PMID 9131260, 7921620)